RBL1
Organism: Homo sapiens

Complexes listed under this subunit:
1. RBL1 x2 [PDB; PDB:7smf]
2. RBL1, EID1 [PDB; PDB:7smd]
3. RBL1, LIN52 [PDB; PDB:4yoo]
4. RBL1 x2, TFDP1 x2, E2F5 x2 [PDB; PDB:5tuv]
5. Rb-NeuroD1-Ngfi-B complex: NR4A1, RBL1, RBL2, NEUROD1 [Compleat; PMID 15701640]